L-arginine biosynthesis in Campylobacter fetus subsp. fetus (strain 82-40)

Class: Amino-acid biosynthesis

Sub-pathway: L-arginine from L-ornithine and carbamoyl phosphate
Step 1 of 3: Ornithine carbamoyltransferase, gene argF (CFF8240_1573), UniProt A0RR73, EC 2.1.3.3
  carbamoyl phosphate + L-ornithine = L-citrulline + phosphate + H(+) [RHEA:19513]
  Location: Cytoplasm
  Evidence for the pathway: by sequence model
Step 2 of 3: Argininosuccinate synthase, gene argG (CFF8240_0842), UniProt A0RP84, EC 6.3.4.5
  L-citrulline + L-aspartate + ATP = 2-(N(omega)-L-arginino)succinate + AMP + diphosphate + H(+) [RHEA:10932]
  Location: Cytoplasm
  Evidence for the pathway: by sequence model

Sub-pathway: N(2)-acetyl-L-ornithine from L-glutamate
Step 2 of 4: Acetylglutamate kinase, gene argB (CFF8240_1081), UniProt A0RPV9, EC 2.7.2.8
  N-acetyl-L-glutamate + ATP = N-acetyl-L-glutamyl 5-phosphate + ADP [RHEA:14629]
  Location: Cytoplasm
  Function: Catalyzes the ATP-dependent phosphorylation of N-acetyl-L-glutamate.
  Evidence for the pathway: by sequence model
